Galactose metabolism in Escherichia coli (strain UTI89 / UPEC)

Class: Carbohydrate metabolism

Member: Galactokinase, gene galK (UTI89_C0754), UniProt Q1REH4, EC 2.7.1.6
  alpha-D-galactose + ATP = alpha-D-galactose 1-phosphate + ADP + H(+) [RHEA:13553]
  Location: Cytoplasm
  Function: Catalyzes the transfer of the gamma-phosphate of ATP to D-galactose to form alpha-D-galactose-1-phosphate (Gal-1-P).
  Evidence for the pathway: by sequence model
